Regulon: NorR regulon
Organism: Pseudoalteromonas atlantica T6c
Source: RegPrecise 3
Regulator type: Transcription factor
Regulation mode: activator (repressor)
Size: 4 genes in 2 operons
Method: comparative genomics reconstruction; positions are relative to the first gene's start codon
Biological process: Nitrosative stress response
Effector: Nitric oxide
Regulator family: Fis
Regulator locus tag: Patl_3475
Regulog: NorR - Alteromonadales

Regulated operons:
- norR. Sites: AAGAGTCATATTGACTCTA at -118 (score 5.8); ATGAGTCATAAAGACTCTA at -93 (score 5.7); AAAAGTCTTTATGACTTGA at -74 (score 5.4). Genes: norR (Patl_3475): anaerobic nitric oxide reductase transcription regulator, Fis family.
- Patl_3474-nnrS-hmpA. Sites: TCAAGTCATAAAGACTTTT at -194 (score 5.4); TAGAGTCTTTATGACTCAT at -175 (score 5.7); TAGAGTCAATATGACTCTT at -150 (score 5.8). Genes: Patl_3474: hypothetical protein; nnrS (Patl_3473): heme and Cu protein, response to NO; hmpA (Patl_3472): Flavohemoprotein, nitric oxide dioxygenase.
